Left side:
- 3-oxododecanoyl-[ACP]: GENERIC:9641; reactive part O-(S-3-oxododecanoylpantetheine-4'-phosphoryl)-L-serine residue (CHEBI:78469)
- NADPH [NADPH(4−)]: CHEBI:57783; formula C21H26N7O17P3, charge -4; SMILES NC(=O)C1=CN([C@@H]2O[C@H](COP(=O)([O-])OP(=O)([O-])OC[C@H]3O[C@@H](n4cnc5c(N)ncnc54)[C@H](OP(=O)([O-])[O-])[C@@H]3O)[C@@H](O)[C@H]2O)C=CC1
- H(+) [hydron]: CHEBI:15378; formula H, charge 1; SMILES [H+]
Right side:
- (3R)-hydroxydodecanoyl-[ACP]: GENERIC:9642; reactive part O-(S-3R-hydroxydodecanoylpantetheine-4'-phosphoryl)-L-serine residue (CHEBI:78470)
- NADP(+) [NADP(3−)]: CHEBI:58349; formula C21H25N7O17P3, charge -3; SMILES NC(=O)c1ccc[n+]([C@@H]2O[C@H](COP(=O)([O-])OP(=O)([O-])OC[C@H]3O[C@@H](n4cnc5c(N)ncnc54)[C@H](OP(=O)([O-])[O-])[C@@H]3O)[C@@H](O)[C@H]2O)c1
Reaction SMILES (left to right): *N[C@@H](COP(=O)([O-])OCC(C)(C)[C@@H](O)C(=O)NCCC(=O)NCCSC(=O)CC(=O)CCCCCCCCC)C(*)=O.NC(=O)C1=CN([C@@H]2O[C@H](COP(=O)([O-])OP(=O)([O-])OC[C@H]3O[C@@H](N4C=NC5=C4N=CN=C5N)[C@H](OP(=O)([O-])[O-])[C@@H]3O)[C@@H](O)[C@H]2O)C=CC1.[H+]>>*N[C@@H](COP(=O)([O-])OCC(C)(C)[C@@H](O)C(=O)NCCC(=O)NCCSC(=O)C[C@H](O)CCCCCCCCC)C(*)=O.NC(=O)C1=CC=C[N+]([C@@H]2O[C@H](COP(=O)([O-])OP(=O)([O-])OC[C@H]3O[C@@H](N4C=NC5=C4N=CN=C5N)[C@H](OP(=O)([O-])[O-])[C@@H]3O)[C@@H](O)[C@H]2O)=C1
Status: approved, chemically balanced.

Enzymes curated in Swiss-Prot (5 proteins, 5 organisms):
- Homo sapiens (Human): FASN, Fatty acid synthase (P49327; physiological direction left-to-right; experimental; PMID:7567999, PMID:8962082, PMID:9356448)
- Bos taurus (Bovine): FASN, Fatty acid synthase (Q71SP7; physiological direction left-to-right; curator inference; PMID:16772574)
- Gallus gallus (Chicken): FASN, Fatty acid synthase (P12276; physiological direction left-to-right; by similarity)
- Mus musculus (Mouse): Fasn, Fatty acid synthase (P19096; physiological direction left-to-right; by similarity)
- Rattus norvegicus (Rat): Fasn, Fatty acid synthase (P12785; physiological direction left-to-right; by similarity)

Literature: PMID:7567999, PMID:9356448, PMID:8962082

These participants make up RHEA:41872: 3-oxododecanoyl-[ACP] + NADPH + H(+) = (3R)-hydroxydodecanoyl-[ACP] + NADP(+)
